Reaction: diphosphate + (13R)-9,13-epoxylabd-14-ene = peregrinol diphosphate
Mass and charge balanced.
Compounds:
- diphosphate (MNXM11; chebi:33019), HO7P2, charge -3, SMILES [H]OP(=O)([O-])OP(=O)([O-])[O-]
- (13R)-9,13-epoxylabd-14-ene (MNXM1364561; metacycM:CPD-20437), C20H34O, charge 0, SMILES C=C[C@]1(C)CO[C@]2(C1)[C@H](C)CC[C@H]1C(C)(C)CCC[C@@]12C
- peregrinol diphosphate (MNXM745459; chebi:138232), C20H35O8P2, charge -3, SMILES C/C(=C\COP(=O)([O-])OP(=O)([O-])[O-])CC[C@@]1(O)[C@H](C)CC[C@H]2C(C)(C)CCC[C@@]21C

The same reaction in each source database:
- MetaCyc: peregrinol diphosphate => (13R)-9,13-epoxylabd-14-ene + diphosphate
- ModelSEED: (13E)-9xi-hydroxy-8a-labda-13-en-15-yl diphosphate = PPi + H+ + 9,13-epoxylabda-14-ene

Names: 9,13-epoxylabda-14-ene synthase
EC numbers: 4.2.3.189 (9,13-epoxylabda-14-ene synthase)
Source identifiers: MetaCyc RXN-18976, ModelSEED rxn46445
MetaNetX MNXR198793
